Organism: Enterobacter sp. (strain 638)

Member: Phosphate acyltransferase, gene plsX (Ent638_1605), UniProt A4W9A4, EC 2.3.1.274
  a fatty acyl-[ACP] + phosphate = an acyl phosphate + holo-[ACP] [RHEA:42292]
  Location: Cytoplasm
  Evidence for the pathway: by sequence model
Member: Glycerol-3-phosphate acyltransferase, gene plsY (Ent638_3462), UniProt A4WEJ1, EC 2.3.1.275
  an acyl phosphate + sn-glycerol 3-phosphate = a 1-acyl-sn-glycero-3-phosphate + phosphate [RHEA:34075]
  Location: Cell inner membrane; Multi-pass membrane protein
  Evidence for the pathway: by sequence model

Pathway: phospholipid metabolism (lipid metabolism) in Enterobacter sp. (strain 638).
